Solute carrier family 2, facilitated glucose transporter member 1 (gene SLC2A1, UniProt P27674, BMDBP02034)

Organism: Bos taurus
Type: enzyme
General function: Carbohydrate transport and metabolism
Specific function: Facilitative glucose transporter. This isoform may be responsible for constitutive or basal glucose uptake. Has a very broad substrate specificity; can transport a wide range of aldoses including both pentoses and hexoses (By similarity).

Associated metabolites:
D-Glucose; Sucrose